MNXR199676: reaction in the MetaNetX namespace

Reaction: a HypA hydrogenase accessory protein (MNXM1566442) + Ni-[HypB hydrogenase accessory protein] (MNXM1566498) = a HypB hydrogenase accessory protein (MNXM1566443) + Ni-[HypA hydrogenase accessory protein] (MNXM1566497)
Not balanced or not checked.
Compounds:
- a HypA hydrogenase accessory protein (MNXM1566442; metacycM:HypA)
- Ni-[HypB hydrogenase accessory protein] (MNXM1566498; metacycM:Ni_HypB)
- a HypB hydrogenase accessory protein (MNXM1566443; metacycM:HypB)
- Ni-[HypA hydrogenase accessory protein] (MNXM1566497; metacycM:Ni-HypA)

The same reaction in each source database:
- MetaCyc RXN-22957: Ni-[HypB hydrogenase accessory protein] + a HypA hydrogenase accessory protein => Ni-[HypA hydrogenase accessory protein] + a HypB hydrogenase accessory protein
